MNXR201521: reaction in the MetaNetX namespace

Reaction: alpha-D-ribose 1-phosphate (MNXM1103205) + (2R)-3-phospho-glyceroyl phosphate (MNXM1364464) = H(+) (MNXM1) + (2R)-3-phosphoglycerate (MNXM727604) + alpha-D-ribose 1,5-bisphosphate (MNXM740983)
Mass and charge balanced.
Compounds:
- alpha-D-ribose 1-phosphate (MNXM1103205; chebi:57720), C5H9O8P, charge -2, SMILES O=P([O-])([O-])O[C@H]1O[C@H](CO)[C@@H](O)[C@H]1O
- (2R)-3-phospho-glyceroyl phosphate (MNXM1364464; chebi:57604), C3H4O10P2, charge -4, SMILES O=C(OP(=O)([O-])[O-])[C@H](O)COP(=O)([O-])[O-]
- H(+) (MNXM1; mnx:PROTON), H, charge 1, SMILES [H+]
- (2R)-3-phosphoglycerate (MNXM727604; chebi:58272), C3H4O7P, charge -3, SMILES O=C([O-])[C@H](O)COP(=O)([O-])[O-]
- alpha-D-ribose 1,5-bisphosphate (MNXM740983; chebi:68688), C5H8O11P2, charge -4, SMILES O=P([O-])([O-])OC[C@H]1O[C@H](OP(=O)([O-])[O-])[C@H](O)[C@@H]1O

The same reaction in each source database:
- Rhea 70899: alpha-D-ribose 1-phosphate + (2R)-3-phospho-glyceroyl phosphate = alpha-D-ribose 1,5-bisphosphate + (2R)-3-phosphoglycerate + H(+)
